MNXR204992: reaction in the MetaNetX namespace

Reaction: GTP + 3 H2O = diphosphate + 2,5-Diamino-6-(ribosylamino)-4-(3H)-pyrimidinone 5-phosphate + 2 H(+) + formate
Mass and charge balanced.
Compounds:
- GTP (MNXM1103553; chebi:37565), C10H12N5O14P3, charge -4, SMILES NC1=NC2=C(N=CN2[C@@H]2O[C@H](COP(=O)([O-])OP(=O)([O-])OP(=O)([O-])[O-])[C@@H](O)[C@H]2O)C(=O)N1
- H2O (WATER; mnx:WATER), H2O, charge 0, SMILES [H]O[H]
- diphosphate (MNXM11; chebi:33019), HO7P2, charge -3, SMILES [H]OP(=O)([O-])OP(=O)([O-])[O-]
- 2,5-Diamino-6-(ribosylamino)-4-(3H)-pyrimidinone 5-phosphate (MNXM1560253; vmhM:25drapp), C9H14N5O8P, charge -2, SMILES [H]/N=C1\N=C([O-])C(N)=C([N-]C2OC(COP(=O)(O)O)C(O)C2O)N1
- H(+) (MNXM1; mnx:PROTON), H, charge 1, SMILES [H+]
- formate (MNXM39; chebi:15740), CHO2, charge -1, SMILES [H]C(=O)[O-]

The same reaction in each source database:
- VMH GTPCII2: 3 Water + GTP => 2 h + Diphosphate + Formate + 2,5-Diamino-6-(ribosylamino)-4-(3H)-pyrimidinone 5-phosphate
